MYO18B (myosin XVIIIB)
Signalling relations curated in SPIKE. Organism: Homo sapiens.

Member of: Myo (family)
Interacts with: CRK [PMID 17474147]